SLC38A9: pathway-derived functional interactions
Reactome functional interaction network. Organism: Homo sapiens.

- SLC38A9 acts on [activation] FKBP1A.
- SLC38A9 inhibits (-) [inhibition, same complex, same reaction, shared input] AKT1S1.
- SLC38A9 inhibits (-) [inhibition, same complex, shared input] YWHAB.
- SLC38A9 is acted on by [activation] TSC1, TSC2.
- SLC38A9 is acted on by [catalysis] AKT1, PRKAA1, PRKAA2, PRKAB1, PRKAB2, PRKAG1, PRKAG2, PRKAG3.
- SLC38A9 is functionally linked, without direction, to [activation, catalysis, inhibition] EIF4E, EIF4EBP1, RPS6KB1.
- SLC38A9 is functionally linked, without direction, to [catalysis, inhibition] MAF1.
- SLC38A9 is functionally linked, without direction, to [same complex, same reaction, shared input] LAMTOR1, LAMTOR2, LAMTOR3, LAMTOR4, LAMTOR5, MLST8, MTOR, RHEB, RPTOR, RRAGA, RRAGB, RRAGC, RRAGD.
- SLC38A9 is functionally linked, without direction, to [same complex, shared input] ATG101, ATG13, ATP6V0B, ATP6V0C, ATP6V0D1, ATP6V0D2, ATP6V0E1, ATP6V0E2, ATP6V1A, ATP6V1B1, ATP6V1B2, ATP6V1C1, ATP6V1C2, ATP6V1D, ATP6V1E1, ATP6V1E2, ATP6V1F, ATP6V1G1, ATP6V1G2, ATP6V1G3, ATP6V1H, RB1CC1, TCIRG1, ULK1.
- SLC38A9 is inhibited by (-) [inhibition] SH3BP4.